Pathway: fatty acid biosynthesis
Organism: Xenopus tropicalis (Western clawed frog) (Silurana tropicalis)

Class: Lipid metabolism

Member: Carbonyl reductase family member 4, gene cbr4, UniProt Q68ER2, EC 1.-.-.-, 1.1.1.-
  Location: Mitochondrion matrix
  Function: The heterotetramer with HSD17B8 has NADH-dependent 3-ketoacyl-acyl carrier protein reductase activity, and thereby plays a role in mitochondrial fatty acid biosynthesis. Within the heterotetramer, HSD17B8 binds NADH; CBR4 binds NADPD. The homotetramer has NADPH-dependent quinone reductase activity. Both homotetramer and the heterotetramer have broad in vitro substrate specificity and can reduce 9,10-phenanthrenequinone, 1,4-benzoquinone and various other o-quinones and p-quinones.
  Evidence for the pathway: by similarity
Member: Very-long-chain 3-oxoacyl-CoA reductase, gene hsd17b12, UniProt Q28IU1, EC 1.1.1.330, 1.1.1.62
  a very-long-chain (3R)-3-hydroxyacyl-CoA + NADP(+) = a very-long-chain 3-oxoacyl-CoA + NADPH + H(+) [RHEA:48680]
  17beta-estradiol + NAD(+) = estrone + NADH + H(+) [RHEA:24612]
  17beta-estradiol + NADP(+) = estrone + NADPH + H(+) [RHEA:24616]
  3-oxooctadecanoyl-CoA + NADPH + H(+) = (3R)-hydroxyoctadecanoyl-CoA + NADP(+) [RHEA:39151]
  (7Z,10Z,13Z,16Z)-3-oxodocosatetraenoyl-CoA + NADPH + H(+) = (3R)-hydroxy-(7Z,10Z,13Z,16Z)-docosatetraenoyl-CoA + NADP(+) [RHEA:39323]
  3-oxo-(7Z,10Z,13Z,16Z,19Z)-docosapentaenoyl-CoA + NADPH + H(+) = (3R)-hydroxy-(7Z,10Z,13Z,16Z,19Z)-docosapentaenoyl-CoA + NADP(+) [RHEA:39459]
  3-oxo-(8Z,11Z,14Z)-eicosatrienoyl-CoA + NADPH + H(+) = (3R)-hydroxy-(8Z,11Z,14Z)-eicosatrienoyl-CoA + NADP(+) [RHEA:39311]
  Location: Endoplasmic reticulum membrane; Multi-pass membrane protein
  Function: Catalyzes the second of the four reactions of the long-chain fatty acids elongation cycle. This endoplasmic reticulum-bound enzymatic process, allows the addition of two carbons to the chain of long- and very long-chain fatty acids/VLCFAs per cycle. This enzyme has a 3-ketoacyl-CoA reductase activity, reducing 3-ketoacyl-CoA to 3-hydroxyacyl-CoA, within each cycle of fatty acid elongation. Thereby, it may participate in the production of VLCFAs of different chain lengths that are involved in multiple biological processes as precursors of membrane lipids and lipid mediators. May also catalyze the transformation of estrone (E1) into estradiol (E2) and play a role in estrogen formation.
  Evidence for the pathway: by similarity
